MNXR179975: Monophenol,L-dopa:oxygen oxidoreductase

Reaction: NADH + ADP + tyramine + O2 = dopamine + NAD(+) + H2O
Not balanced or not checked.
EC numbers: 1.14.13.-

The same reaction in each source database:
- ModelSEED rxn31661 (Monophenol,L-dopa:oxygen oxidoreductase; R02383_c): NADH + O2 + ADP + Tyramine = H2O + NAD + Dopamine
